Pathway figure: Acellular fraction of ovarian cancer ascites induce apoptosis by activating JNK and inducing BRCA1, Fas and FasL expression in ovarian cancer cells
Paper: Acellular fraction of ovarian cancer ascites induce apoptosis by activating JNK and inducing BRCA1, Fas and FasL expression in ovarian cancer cells. Marie Cohen, et al. Oncoscience. 2014;1(4):262-271. PMC4278302, F6
Candidate Homo sapiens genes, from OCR of the figure and alias matching: BRCA1, FAS, DAXX, GAPDH

Caption: (A) Evaluation of Fas and FasL expression in SKOV3 cells transfected with control, BRCA1 or JNK siRNA and incubated or not with 5% ascites. (B) Model of ascites-induced apoptosis in ovarian cancer cells. Malignant ascites could induce JNK pathway and thus, expression of BRCA1, Fas and FasL. BRCA1 may be also involved in Fas and FasL upregulation. Overexpression and cytoplasmic localization of Daxx allows sensitization of the Fas-mediated apoptosis. FasL binding to death receptor Fas results in induction of apoptosis.
